Reaction: 2 H(+) (MNXM1) + (2E,4Z)-2-hydroxyhexa-2,4-dienedioate (MNXM730246) + chloride (MNXM735978) = 5-chlorocarbonyl-2-hydroxy-penta-2,4-dienate (MNXM726121) + H2O (WATER)
Mass and charge balanced.
Compounds:
- H(+) (MNXM1; mnx:PROTON), H, charge 1, SMILES [H+]
- (2E,4Z)-2-hydroxyhexa-2,4-dienedioate (MNXM730246; chebi:64016), C6H4O5, charge -2, SMILES O=C([O-])/C=C\C=C(\O)C(=O)[O-]
- chloride (MNXM735978; chebi:17996), Cl, charge -1, SMILES [Cl-]
- 5-chlorocarbonyl-2-hydroxy-penta-2,4-dienate (MNXM726121; seedM:cpd22887), C6H4ClO4, charge -1, SMILES O=C(Cl)CC=CC(=O)C(=O)[O-]
- H2O (WATER; mnx:WATER), H2O, charge 0, SMILES [H]O[H]

The same reaction in each source database:
- ModelSEED: H2O + 5-chlorocarbonyl-2-hydroxy-penta-2,4-dienate = 2 H+ + Cl- + 2-Hydroxymuconate

Names: RXN-10420.c

Source identifiers: ModelSEED rxn20894
MetaNetX MNXR175767
